Sulfenic Acids
Homo sapiens, Comparative Toxicogenomics Database, MeSH D013434

Sulfenic Acids binds to protein:
- ALB (PMID 22591159)
